monocrotaline pyrrole
Homo sapiens, Comparative Toxicogenomics Database, MeSH C014114

Monocrotaline pyrrole results in increased expression of:
- HMOX1 (PMID 20695460)

Monocrotaline pyrrole affects the localization of protein:
- NFE2L2 (PMID 20695460)

Interactions in context:
- [LGALS1 protein binds to monocrotaline pyrrole] which results in increased expression of ANXA5 protein (PMID 20695460)
- [LGALS1 protein binds to monocrotaline pyrrole] which results in increased activity of CASP3 protein (PMID 20695460)
- LGALS1 protein binds to monocrotaline pyrrole (PMID 20695460)

Effects on cell and tissue processes:
- monocrotaline pyrrole results in decreased cell population proliferation, in Liver, Endothelial Cells (PMID 26365561)
- monocrotaline pyrrole results in decreased cell population proliferation, in Hep G2 Cells (PMID 26365561)
- monocrotaline pyrrole results in increased cellular response to DNA damage stimulus, in A549 Cells (PMID 30366057)
- monocrotaline pyrrole results in decreased glutathione biosynthetic process, in Liver, Endothelial Cells (PMID 26365561)
